Automatic matches of the figure's words to Homo sapiens gene names (unchecked): PRKACA, ADCY7, PLCG1, PRKACB, ADCY6, ADCY5, ADCY8, PLCG2, ADCY4, MAPK3, PLCD1, PIK3CG, PIK3CA, PRKAR1B, PRKCD, ADCY1, PIK3R3, PLCD4, ADCY9, PRKACG, ADCY3, MAP2K1, PIK3CB, PIK3R4, PIK3R6, PIK3R5, PRKCB, ADCY2, PLCB4, ADCY10, MAP2K2, BRAF, PLCZ1, MAPK1, PRKD3, PRKAR1A, PIK3CD, PRKCA, PRKCE, PRKAR2B, PLCB2, PLCB3, PLCD3, PLCB1, PRKAR2A, PRKCZ, PRKCG, PRKCH, PLCE1, RAF1, ARAF, PRKCQ, PRKCI

Caption: Schematic diagram of the most probable 3OC12-HSL signaling pathway. Because inhibition of tyrosine kinases (by Gefinitib), of phospholipase C (PLC) (by U73122), of protein kinase C (PKC) (by Staurosporin), and of mitogen-activated protein kinase (MEK) (by SB203580) inhibited the chemotaxis induced by 3OC12-HSL, we propose that the putative 3OC12-HSL receptor binds to a tyrosine kinase and induces the signaling pathway indicated on the left. This pathway differs from that for IL-8 because the IL-8 receptor is associated with G protein (the signal can be inhibited by pertussis toxin) (signaling pathway shown on the right). Triggering of the IL-8 receptor also leads to activation of phospholipase C and phosphatidylinositol-3-kinase (PI3K). The latter presumably activates mitogen-activated protein kinase and thus could represent an alternative or additional signaling pathway for IL-8, and this explains why preincubation of PMN with 3OC12-HSL reduced the chemotaxis toward IL-8 and not vice versa. On the right, the well-established signaling pathway for the IL-8-receptor (IL-8-R) is shown; activation of adenylate cyclase (AC) leads to upregulation of cyclic AMP (cAMP) and eventually upregulation of protein kinase A (PKA). DAG, diacylglycerol, Erk, extracellular signal-regulated kinase.
Paper: Induction of Neutrophil Chemotaxis by the Quorum-Sensing Molecule N-(3-Oxododecanoyl)-l-Homoserine Lactone . Sabine Zimmermann, et al. Infect Immun. 2006 Oct;74(10):5687-5692. PMC1594900, FIG. 3
Pathway figure: Most probable 3OC12-HSL signaling pathway
